Acacb, acetyl-Coenzyme A carboxylase beta (Mus musculus)
========================================================

Lipid-related gene in the LIPID MAPS Proteome Database (LMP005741). Gene ID 100705. UniProt Q9ESZ3.

Synonyms: AI597064; AW743042; Acc2; Accb
Map Location: 5 F 5
Catalytic Activity: ATP + acetyl-CoA + HCO(3)(-) = ADP + phosphate + malonyl-CoA.
Catalytic Activity: ATP + biotin-[carboxyl-carrier-protein] + CO(2) = ADP + phosphate + carboxy-biotin-[carboxyl-carrier- protein].
Cofactor: Name=biotin; Xref=ChEBI:CHEBI:57586; Evidence= ; Note=Biotin. ;
Cofactor: Name=Mn(2+); Xref=ChEBI:CHEBI:29035; Evidence= ; Note=Binds 2 manganese ions per subunit. {ECO:0000255 PROSITE- ProRule:PRU00409};
Disruption Phenotype: Normal morphology, fertility, growth rate and lifespan but higher than normal food consumption and fatty acid oxidation rate and decreased fat content in adipose tissue and liver (PubMed:11283375). A high-fat/high-carbohydrate diet results in maintenance of normal insulin and glucose levels with less weight gain and less fat accumulation than wild-type mice (PubMed:12920182). Elevated levels of Ucp2 in adipose tissue and heart but not in skeletal muscle or liver, and elevated levels of Ucp3 in skeletal muscle but not in heart or brown adipose tissue (PubMed:12920182). Significant decrease in body weight, weight of epidydimal fat pads and levels of hepatic triglycerides under a range of dietary conditions including normal chow diet, fasting and refeeding a fat-free high-carbohydrate diet, and a high- fat/high-carbohydrate diet (PubMed:22362781). Up-regulation of lipogenic enzymes under de novo lipogenic conditions but reduced fat accumulation in liver (PubMed:22362781). Primary cultured adipocytes show increased fatty acid and glucose oxidation rates and increased lipolysis (PubMed:15677334). Reduced heart size, reduced Mlycd and malonyl-CoA levels in mutant hearts, reduced myocardial triglyceride levels, higher myocardial oleate and glucose oxidation rates, reduced levels of Ppara and reduced activation of Mtor (PubMed:18487439, PubMed:22730442). However, it has also been reported that mutants show no differences in body weight, food intake, body composition or glucose homeostasis as compared with controls fed on chow or a high-fat diet (PubMed:20368432). {ECO:0000269 PubMed:11283375, ECO:0000269 PubMed:12920182, ECO:0000269 PubMed:15677334, ECO:0000269 PubMed:18487439, ECO:0000269 PubMed:20368432, ECO:0000269 PubMed:22362781, ECO:0000269 PubMed:22730442}.
Enzyme Regulation: Activity is increased by oligomerization. Activated by citrate. Citrate and MID1IP1 promote oligomerization. Inhibited by malonyl-CoA.
Function: Catalyzes the ATP-dependent carboxylation of acetyl-CoA to malonyl-CoA (By similarity). Carries out three functions: biotin carboxyl carrier protein, biotin carboxylase and carboxyltransferase (By similarity). Involved in inhibition of fatty acid and glucose oxidation and enhancement of fat storage (PubMed:11283375, PubMed:12920182, PubMed:15677334, PubMed:18487439, PubMed:22362781). May play a role in regulation of mitochondrial fatty acid oxidation through malonyl-CoA- dependent inhibition of carnitine palmitoyltransferase 1 (PubMed:10677481). {ECO:0000250 UniProtKB:O00763, ECO:0000269 PubMed:11283375, ECO:0000269 PubMed:12920182, ECO:0000269 PubMed:15677334, ECO:0000269 PubMed:18487439, ECO:0000269 PubMed:22362781, ECO:0000303 PubMed:10677481}.
Pathway: Lipid metabolism; malonyl-CoA biosynthesis; malonyl-CoA from acetyl-CoA: step 1/1.
Ptm: Phosphorylated by AMPK, leading to inactivation of the enzyme. Required for the maintenance of skeletal muscle lipid and glucose homeostasis.
Similarity: Contains 1 ATP-grasp domain. {ECO:0000255 PROSITE- ProRule:PRU00409}.
Similarity: Contains 1 biotin carboxylation domain.
Similarity: Contains 1 biotinyl-binding domain.
Similarity: Contains 1 carboxyltransferase domain.
Subcellular Location: Mitochondrion . Nucleus . Endomembrane system . Note=May associate with membranes.
Subunit: Monomer, homodimer, and homotetramer. Can form filamentous polymers. Interacts with MID1IP1; interaction with MID1IP1 promotes oligomerization and increases its activity.
GO function: acetyl-CoA carboxylase activity (IDA); ATP binding (IEA); biotin binding (IEA); biotin carboxylase activity (IEA); metal ion binding (IEA)
GO process: acetyl-CoA metabolic process (IEA); fatty acid biosynthetic process (IMP); malonyl-CoA biosynthetic process (IMP); negative regulation of fatty acid oxidation (IMP); positive regulation of heart growth (IMP); positive regulation of lipid storage (IMP); protein homotetramerization (IEA); response to drug (IEA); response to organic cyclic compound (IEA)
GO component: mitochondrion (IDA)
Domains: ATP-grasp fold; ATP-grasp fold, subdomain 1; ATP-grasp fold, subdomain 2; Acetyl-CoA carboxylase, central domain; Acetyl-coenzyme A carboxyltransferase, C-terminal; Acetyl-coenzyme A carboxyltransferase, N-terminal; Biotin carboxylase, C-terminal; Biotin carboxylation domain; Biotin/lipoyl attachment; Carbamoyl-phosphate synthase, large subunit, N-terminal; Carbamoyl-phosphate synthetase large subunit-like, ATP-binding domain; Carboxyl transferase; ClpP/crotonase-like domain; Pre-ATP-grasp domain; Rudiment single hybrid motif; Single hybrid motif